Pathway: L-fucose metabolism
Organism: Escherichia coli O127:H6 (strain E2348/69 / EPEC)

Class: Carbohydrate metabolism

Member: L-fucose mutarotase, gene fucU (E2348C_3071), UniProt B7UHM0, EC 5.1.3.29
  alpha-L-fucose = beta-L-fucose [RHEA:25580]
  Location: Cytoplasm
  Evidence for the pathway: by sequence model
